Ortholog: protein SCO1
KEGG ortholog K07152
Symbol: SCO1

## Diseases
* Cytochrome c oxidase (COX) deficiency (H01368)

## Functional classification
* KEGG Orthology (KO) > Brite Hierarchies > Protein families: genetic information processing > Mitochondrial biogenesis
* Mitochondrial biogenesis > Mitochondrial quality control factors > Mitochondrial respiratory chain complex assembly factors > Complex-IV assembly factors

## Genes in model organisms
* Homo sapiens (human): SCO1
* Mus musculus (house mouse): Sco1
* Drosophila melanogaster (fruit fly): Scox
* Caenorhabditis elegans (nematode): sco-1
* Saccharomyces cerevisiae (budding yeast): SCO2, SCO1
* Arabidopsis thaliana (thale cress): HCC1, HCC2
* Bacillus subtilis subsp. subtilis 168: scuA
* Rattus norvegicus (rat): Sco1
* Danio rerio (zebrafish): sco1
* Schizosaccharomyces pombe (fission yeast): sco1
* Oryza sativa japonica (Japanese rice): 112936036, B1168F12.6
* Pseudomonas aeruginosa PAO1: senC

## Cross-references
* COG: COG1999

## References
* Petruzzella V et al. Identification and characterization of human cDNAs specific to BCS1, PET112, SCO1, COX15, and COX11, five genes involved in the formation and function of the  mitochondrial respiratory chain. Genomics 54:494-504 (1998) PMID:9878253
